A biochemical reaction

Equation:
3-Oxosteroid + Acceptor <=> 3-Oxo-Delta1-steroid + Reduced acceptor

Compounds:
* Acceptor (C00028)
* Reduced acceptor (C00030)
* 3-Oxosteroid (C01876, C19H30O)
* 3-Oxo-Delta1-steroid (C02941, C19H28O)

Substrate-product pairs:
* 3-Oxosteroid / 3-Oxo-Delta1-steroid (RC00991)

The reaction described above: 3-oxosteroid:(acceptor) delta1-oxidoreductase
KEGG reaction R03748

Enzymes:
* 3-oxosteroid 1-dehydrogenase (EC 1.3.99.4)

Cross-references:
* RHEA: 13332 21783
